BioModels MODEL1806130003: Anand2003 - Reactions of the Intrinsic Pathway of Blood Coagulation with Platelet Activation

Publication: doi:10.1080/10273660412331317415
Annotated as: GO:0030168, GO:0007596

Inhomogeneous blood coagulation model. Encoded model contains reactions of the intrinsic pathway with platelet activation. Initial conditions provided. Mostly an extension of Zarnitsina1996.

Compartments: compartment (size 1)

Species
- IX: initial 90
- IXa: initial 0
- XIa: initial 0
- ATIII: initial 2410
- IXa:ATIII: symbol IXa_ATIII; initial 0
- IIa: initial 0
- VIII: initial 0.7
- VIIIa: initial 0
- VIIIa_i: initial 0
- APC: initial 0
- V: initial 20
- Va: initial 0
- Va_i: initial 0
- AP: initial 0.5
- VIIIa:IXa:AP: symbol VIIIa_IXa_AP; initial 0
- VIIIa:IXa: symbol VIIIa_IXa; initial 0
- Va:Xa:AP: symbol Va_Xa_AP; initial 0
- Xa: initial 0
- Va:Xa: symbol Va_Xa; initial 0
- X: initial 170
- Xa:ATIII: symbol Xa_ATIII; initial 0
- TFPI: initial 2.5
- Xa:TFPI: symbol Xa_TFPI; initial 0
- II: initial 1400
- IIa:ATIII: symbol IIa_ATIII; initial 0
- PC: initial 60
- APC:L1AT: symbol APC_L1AT; initial 0
- L1AT: initial 45000
- I: initial 7000
- Ia: initial 0
- Ia_i: initial 0
- PLA: initial 0
- XI: initial 30
- XIa_i: initial 0
- RP: initial 10
- PLS: initial 2180
- tPA:Ia: symbol tPA_Ia; initial 0
- L2AP: initial 105
- PLA:L2AP: symbol PLA_L2AP; initial 0
- tPA: initial 0.08

Reactions
1. R01a: Activation of IX by XIa: IX => IXa
   modifier: XIa (raises the rate)
   rate = compartment * Function_for_modifiers(R01a_k9, XIa, IX)
2. R01b: Inhabition of IXa by ATIII: IXa + ATIII => IXa:ATIII
   rate = compartment * R01b_h9 * IXa * ATIII
3. R02a: Activation of VIII by IIa: VIII => VIIIa
   modifier: IIa (raises the rate)
   rate = compartment * Function_for_modifiers(R02a_k8, IIa, VIII)
4. R02b: Inactivation of VIIIa: VIIIa => VIIIa_i
   rate = compartment * R02b_h8 * VIIIa
5. R02c: Inactivation of VIIIa by APC: VIIIa => VIIIa_i
   modifier: APC (raises the rate)
   rate = compartment * Function_for_modifiers(R02c_ka, APC, VIIIa)
6. R03a: Activation of V by IIa: V => Va
   modifier: IIa (raises the rate)
   rate = compartment * Function_for_modifiers(R03a_k5, IIa, V)
7. R03b: Inactivation of Va: Va => Va_i
   rate = compartment * R03b_h5 * Va
8. R03c: Inactivation of Va by APC: Va => Va_i
   modifier: APC (raises the rate)
   rate = compartment * Function_for_modifiers(R03c_ka, APC, Va)
9. R04a: Formation of VIIIa:IXa:AP complex: VIIIa + IXa + AP <=> VIIIa:IXa:AP
   rate = compartment * (R04a_k8_9 * VIIIa * IXa * AP - R04a_h8_9 * VIIIa_IXa_AP)
10. R04b: Inactivation of VIIIa by APC from VIIIa:IXa complex: VIIIa:IXa => VIIIa_i + IXa
   modifier: APC (raises the rate)
   rate = compartment * Function_for_modifiers(R04b_ka, APC, VIIIa_IXa)
11. R05a: Formation of Va:Xa:AP complex: Va + Xa + AP <=> Va:Xa:AP
   rate = compartment * (R05a_k5_10 * Va * Xa * AP - R05a_h5_10 * Va_Xa_AP)
12. R05b: Inactivation of Va by APC from Va:Xa complex: Va:Xa => Va_i + Xa
   modifier: APC (raises the rate)
   rate = compartment * Function_for_modifiers(R05b_ka, APC, Va_Xa)
13. R06a: Activation of X by VIIIa:IXa:AP complex: X => Xa
   modifier: VIIIa:IXa:AP (raises the rate)
   rate = compartment * Function_for_modifiers(R06a_k10, VIIIa_IXa_AP, X)
14. R06b: Inhibition of Xa by ATIII: Xa + ATIII => Xa:ATIII
   rate = compartment * R06b_h10 * Xa * ATIII
15. R06c: Inhibition of Xa by TFPI: Xa + TFPI => Xa:TFPI
   rate = compartment * R06c_kTFPI * Xa * TFPI
16. R07a: Activation of II by Va:Xa:AP: II => IIa
   modifier: Va:Xa:AP (raises the rate)
   rate = compartment * Function_for_MM(R07a_k2, Va_Xa_AP, II, R07a_K2m)
17. R07b: Inhibition of IIa by ATIII: IIa + ATIII => IIa:ATIII
   rate = compartment * R07b_h2 * IIa * ATIII
18. R08a: Activation of PC by IIa: PC => APC
   modifier: IIa (raises the rate)
   rate = compartment * Function_for_modifiers(R08a_kAPC, IIa, PC)
19. R08b: Inhibition of APC bt antitrypsin: APC + L1AT => APC:L1AT
   rate = compartment * R08b_hAPC * APC * L1AT
20. R09a: Activation of Fibrinogen: I => Ia
   modifier: IIa (raises the rate)
   rate = compartment * Function_for_MM(R09a_k1, IIa, I, R09a_K1m)
21. R09b: Inactivation of fibrin by PLA: Ia => Ia_i
   modifier: PLA (raises the rate)
   rate = compartment * Function_for_MM(R09b_h1, PLA, Ia, R09b_H1m)
22. R10a: Activation of XI by IIa: XI => XIa
   modifier: IIa (raises the rate)
   rate = compartment * Function_for_modifiers(R10a_k11, IIa, XI)
23. R10b: Inactivation of XIa: XIa => XIa_i
   rate = compartment * R10b_h11 * XIa
24. R11a: Activation of RP by IIa: RP => AP
   modifier: IIa (raises the rate)
   rate = compartment * Function_for_modifiers(R11a_kap_IIa, IIa, RP)
25. R11b: Activation of RP by AP: RP => AP
   modifier: AP
   rate = compartment * Function_for_modifiers(R11b_kAP_AP, AP, RP)
26. R12a: Activation of PLS by tPA:Ia: PLS => PLA
   modifier: tPA:Ia (raises the rate)
   rate = compartment * Function_for_modifiers(R12a_kPLA, tPA_Ia, PLS)
27. R12b: Inhibition of PLA bt L2AP: PLA + L2AP => PLA:L2AP
   rate = compartment * R12b_hPLA * PLA * L2AP

Rules and equations
- R04a_k8_9 = 100 * Metabolite_13 / Metabolite_34
- R04a_h8_9 = 100 * Metabolite_13 / Metabolite_34
- R05a_k5_10 = 100 * Metabolite_13 / Metabolite_34
- R05a_h5_10 = 100 * Metabolite_13 / Metabolite_34

Functions
- Function_for_modifiers(kcat, mod, sub) = kcat * mod * sub
- Function_for_MM(kcat, mod, sub, Km) = kcat * mod * sub / (Km + sub)

Parameters
R01a_k9 = 20; R01b_h9 = 0.2; R02a_k8 = 1e-05; R02b_h8 = 0.31; R02c_ka = 1.2; R03a_k5 = 0.17; R03b_h5 = 0.31; R03c_ka = 1.2; R04b_ka = 1.2; R05b_ka = 1.2; R06a_k10 = 1200; R06b_h10 = 1
R06c_kTFPI = 0.96; R07a_k2 = 1344; R07a_K2m = 1060; R07b_h2 = 1.3; R08a_kAPC = 0.0014; R08b_hAPC = 0.1; R09a_k1 = 3540; R09a_K1m = 3160; R09b_h1 = 6.97; R09b_H1m = 2900; R10a_k11 = 0.0078; R10b_h11 = 0.2
R11a_kap_IIa (R11a_kap^IIa) = 30; R11b_kAP_AP (R11b_kAP^AP) = 18; R12a_kPLA = 12; R12b_hPLA = 0.096; Metabolite_13 (Initial for AP) = 0.5; Metabolite_34 (Initial for RP) = 10

Initial assignments
- Metabolite_13 = AP
- Metabolite_34 = RP